MNXR200467: thioredoxin:protein disulfide reductase

Reaction: a [DsrC protein] with an intramolecular disulfide bond + a reduced thioredoxin = a [DsrC protein]-dithiol + an oxidized thioredoxin
Mass and charge balanced.
Compounds:
- a [DsrC protein] with an intramolecular disulfide bond (MNXM727364; metacycM:DsrC-disulfide-form), C6H8N2O2S2*3, charge 0, SMILES [*]N[C@H]1CSSC[C@@H](C([*])=O)N[*]C1=O
- a reduced thioredoxin (MNXM741335; metacycM:Red-Thioredoxin), C10H14N4O4S2*4, charge 0, SMILES [*]NC(CS)C(=O)NC([*])C(=O)NC([*])C(=O)NC(CS)C([*])=O
- a [DsrC protein]-dithiol (MNXM727374; metacycM:DsrC-L-Cysteine), C6H10N2O2S2*3, charge 0, SMILES [*]N[C@@H](CS)C(=O)[*]N[C@@H](CS)C([*])=O
- an oxidized thioredoxin (MNXM729078; metacycM:Ox-Thioredoxin), C10H12N4O4S2*4, charge 0, SMILES [*]NC1CSSCC(C([*])=O)NC(=O)C([*])NC(=O)C([*])NC1=O
EC numbers: 1.8.4.16 (thioredoxin:protein disulfide reductase)

The same reaction in each source database:
- MetaCyc RXN-24006: two reduced cysteine residues in a protein + an oxidized thioredoxin <= an intra-protein disulfide bond + a reduced thioredoxin
